lamellarin N
Homo sapiens, Comparative Toxicogenomics Database, MeSH C000625285

Lamellarin N results in increased cleavage of protein:
- CASP3, CASP9 (PMID 34560126)
